tetrahydropteroyltri-L-glutamic acid (Saccharomyces cerevisiae): relations recorded in KEGG
The pairs below are inferred automatically from reactions and complexes. Any citations are for those, not for the pair itself.

tetrahydropteroyltri-L-glutamic acid is produced from L-selenohomocysteine.